LAT
Type: protein
Organism: Homo sapiens
Identifier: O43561
Protein name: Linker for activation of T-cells family member 1

Curated causal relations that act on it:
FYN (Tyrosine-protein kinase Fyn) up-regulates LAT by phosphorylation at Tyr200 (SMESIDDyVNVPESG), Tyr220 (SLDGSREyVNVSQEL).
  Evidence (PMID 16938345; Homo sapiens, T-lymphocyte): Both lck and syk, phosphorylate the itam-like motifs on lat at y171y191, which is essential for induction of the interaction of lat with downstream signaling molecules such as grb2, plc-gamma1 and c-cbl, and for activation of mapk-erk.

LCK (Tyrosine-protein kinase Lck) up-regulates LAT by phosphorylation at Tyr200 (SMESIDDyVNVPESG), Tyr220 (SLDGSREyVNVSQEL).
  Evidence (PMID 16938345; Homo sapiens, T-lymphocyte): Evidence of lat as a dual substrate for lck and syk in t lymphocytes.Lat is a linker protein essential for activation of t lymphocytes. Its rapid tyrosine-phosphorylation upon t cell receptor (tcr) stimulation recruits downstream signaling molecules for membrane targeting and activation.

STK25 (Serine/threonine-protein kinase 25) up-regulates the activity of LAT by phosphorylation.
  Evidence (PMID 30948712; Homo sapiens): In sum, these data reveal that STK25 activates LATS kinases through a mechanism that is distinct from what has been characterized for the MAP4K/MST kinases (Fig.  xref ). Mechanistically, we demonstrate that STK25 promotes LATS phosphorylation at the activation loop in the absence of hydrophobic motif phosphorylation, which distinguishes it from all of the other known LATS-activating kinases discovered to date.

STK4 (Serine/threonine-protein kinase 4) up-regulates the activity of LAT by phosphorylation.
  Evidence (PMID 26456820; Homo sapiens): MST kinase phosphorylates and activates LATS kinase.

ZAP70 (Tyrosine-protein kinase ZAP-70) up-regulates the activity of LAT by phosphorylation at Tyr161 (DDYHNPGyLVVLPDS), Tyr191 (LDGSREyVNVSQE), Tyr255 (EEEGAPDyENLQELN), Tyr 132 (DYHNPGyLVVLPD), Tyr220 (SLDGSREyVNVSQEL), Tyr200 (SMESIDDyVNVPESG), Tyr156 (ADEDEDDyHNPGYLV).
  Evidence (PMID 11368773; Homo sapiens): In the present study we reconstituted the LAT signalling pathway by demonstrating that a direct tyrosine phosphorylation of LAT with activated protein-tyrosine kinase Zap70 is necessary and sufficient for the association and activation of signalling proteins. Zap-70 efficiently phosphorylates LAT on tyrosine residues at positions 226, 191, 171, 132 and 127.
  Evidence (PMID 29915297; Homo sapiens; Isoform O43561-2): In the presence of the catalytically inactive LckK273R, the phosphorylation of LAT Y132 and Y191 residues by Zap70K362E were considerably increased

TRAF6 (TNF receptor-associated factor 6) up-regulates the activity of LAT by ubiquitination.
  Evidence (PMID 23514740; Homo sapiens): Interestingly, this study has demonstrated that the membrane-proximal region of linker for activation of T cells preceding tyrosine-132 mediates its association with TRAF6, which promotes the ubiquitination of linker for activation of T cells and, in turn, the phosphorylation of tyrosine residues on linker for activation of T cells. Moreover, LAT was ubiquitinated at Lysine 88 by TRAF6 via K63 linked chain.

PTPN1 (Tyrosine-protein phosphatase non-receptor type 1) down-regulates LAT by dephosphorylation.
  Evidence (PMID 12857726; Homo sapiens): Our results demonstrate that ptp1b plays an important role in the integrin-mediated dephosphorylation of lat in human platelets and is involved in the control of irreversible aggregation upon fcgammariia stimulation.

PTPN1 (Tyrosine-protein phosphatase non-receptor type 1) down-regulates the activity of LAT by dephosphorylation.
  Evidence (PMID 12857726; Homo sapiens): Using a pharmacological inhibitor, we provide evidence that PTP1B activation and LAT dephosphorylation processes were required for irreversible platelet aggregation. In collagen-stimulated platelets, the signaling complexes recruited by tyrosine-phosphorylated LAT are essential for PLCgamma2 activation

PTPRJ (Receptor-type tyrosine-protein phosphatase eta) down-regulates LAT by dephosphorylation.
  Evidence (PMID 11259588; Homo sapiens, T-lymphocyte): We propose that cd148 negatively regulates tcr signaling by interfering with the phosphorylation and function of plcgamma1 and lat

PTPRJ (Receptor-type tyrosine-protein phosphatase eta) down-regulates the activity of LAT by dephosphorylation.
  Evidence (PMID 11259588; Homo sapiens): Protein tyrosine phosphatase CD148-mediated inhibition of T-cell receptor signal transduction is associated with reduced LAT and phospholipase Cgamma1 phosphorylation

MAPK3 (Mitogen-activated protein kinase 3) down-regulates LAT by phosphorylation at Thr184 (PSAPALStPGIRDSA).
  Evidence (PMID 15192708; Homo sapiens; The effect has been demonstrated using O43561-2): Lat, an adapter protein essential for t-cell signaling, is phosphorylated at its thr 155 by erk in response to t-cell receptor stimulation. Thr 155 phosphorylation reduces the ability of lat to recruit plcgamma1 and slp76, leading to attenuation of subsequent downstream events such as [ca2+]i mobilization and activation of the erk pathway.

MAPK8 (Mitogen-activated protein kinase 8) down-regulates LAT by phosphorylation at Thr184 (PSAPALStPGIRDSA).
  Evidence (PMID 15192708; Homo sapiens; The effect has been demonstrated using Q43561-2): Lat, an adapter protein essential for t-cell signaling, is phosphorylated at its thr 155 by erk in response to t-cell receptor stimulation. Thr 155 phosphorylation reduces the ability of lat to recruit plcgamma1 and slp76, leading to attenuation of subsequent downstream events such as [ca2+]i mobilization and activation of the erk pathway.Mutational analysis revealed that t155 but not t94 or t140 is the site of jnk-mediated phosphorylation (figure 2b). Erk also phosphorylated lat at t155 (figure 2c), whereas p38, which was able to phosphorylate atf2, failed to induce threonine phosphorylation of lat (figure 2d). These results indicate that lat is directly phosphorylated by erk and jnk at the same site, t155.

NUAK2 (NUAK family SNF1-like kinase 2) down-regulates the activity of LAT by phosphorylation.
  Evidence (PMID 30158528; Homo sapiens): Analysis by an in vitro kinase assay revealed that NUAK2 could phosphorylate immunoprecipitated LATS and that this phosphorylation was lost in the LATS double mutant (DM), T246A/S613A (Fig.  xref ). We showed that phosphorylation of Ser613, located upstream of the KD, adjacent to the MOB binding site and to a lesser extent the N-terminal localized T246, are required for NUAK2 to inhibit LATS.